Caption: After specific and affine binding of the immunotoxin to the HER2 receptor (1), it internalizes via clathrin-mediated endocytosis (2). The internalized immunotoxin undergoes both lysosomal degradation (3) and productive trafficking into Golgi apparatus (4). In Golgi apparatus the C-terminal KDEL sequence of the immunotoxin binds to the KDEL receptor (KDEL-R) that mediates the protein retrograde transport into endoplasmic reticulum (ER) (5). Somewhere along the transport pathway the immunotoxin molecule possibly undergoes enzymatic processing resulting in separation of functionally active PE fragment that comes out of ER into the cytoplasm (6) and inhibits protein synthesis there (7). Protein synthesis inhibition leads to apoptosis of target cell (8).
Paper: HER2-specific recombinant immunotoxin 4D5scFv-PE40 passes through retrograde trafficking route and forces cells to enter apoptosis. Evgeniya Sokolova, et al. Oncotarget. 2017 Mar 28;8(13):22048-22058. PMC5400645, F6
Pathway figure: HER2-specific recombinant immunotoxin 4D5scFv-PE40 passes through retrograde trafficking route and forces cells to enter apoptosis
